Organism: Helicobacter pylori (strain J99 / ATCC 700824) (Campylobacter pylori J99)

Member: 8-amino-7-oxononanoate synthase, gene jhp_0545, UniProt Q9ZLN3, EC 2.3.1.47
  6-carboxyhexanoyl-[ACP] + L-alanine + H(+) = (8S)-8-amino-7-oxononanoate + holo-[ACP] + CO2 [RHEA:42288]
  Cofactors: pyridoxal 5'-phosphate

Sub-pathway: 7,8-diaminononanoate from 8-amino-7-oxononanoate (SAM route)
Step 1 of 1: Adenosylmethionine-8-amino-7-oxononanoate aminotransferase, gene bioA (jhp_0910), UniProt Q9ZKM5, EC 2.6.1.62
  (8S)-8-amino-7-oxononanoate + S-adenosyl-L-methionine = S-adenosyl-4-methylsulfanyl-2-oxobutanoate + (7R,8S)-7,8-diammoniononanoate [RHEA:16861]
  Cofactors: pyridoxal 5'-phosphate
  Location: Cytoplasm
  Evidence for the pathway: by sequence model

Sub-pathway: biotin from 7,8-diaminononanoate
Step 1 of 2: ATP-dependent dethiobiotin synthetase BioD, gene bioD (jhp_0025), UniProt Q9ZN34, EC 6.3.3.3
  (7R,8S)-7,8-diammoniononanoate + CO2 + ATP = (4R,5S)-dethiobiotin + ADP + phosphate + 3 H(+) [RHEA:15805]
  Cofactors: Mg(2+)
  Location: Cytoplasm
  Evidence for the pathway: by sequence model
Step 2 of 2: Biotin synthase, gene bioB (jhp_1298), UniProt Q9ZJK8, EC 2.8.1.6
  (4R,5S)-dethiobiotin + (sulfur carrier)-SH + 2 reduced [2Fe-2S]-[ferredoxin] + 2 S-adenosyl-L-methionine = (sulfur carrier)-H + biotin + 2 5'-deoxyadenosine + 2 L-methionine + 2 oxidized [2Fe-2S]-[ferredoxin] [RHEA:22060]
  Cofactors: [4Fe-4S] cluster, [2Fe-2S] cluster
  Evidence for the pathway: by sequence model

Pathway: biotin biosynthesis (cofactor biosynthesis) in Helicobacter pylori (strain J99 / ATCC 700824) (Campylobacter pylori J99).
